Lipopolysaccharide biosynthesis in Mesorhizobium japonicum (strain LMG 29417 / CECT 9101 / MAFF 303099) (Mesorhizobium loti (strain MAFF 303099))

Class: Bacterial outer membrane biogenesis

Member: 2-dehydro-3-deoxyphosphooctonate aldolase, gene kdsA (mlr0374), UniProt Q98MZ6, EC 2.5.1.55
  D-arabinose 5-phosphate + phosphoenolpyruvate + H2O = 3-deoxy-alpha-D-manno-2-octulosonate-8-phosphate + phosphate [RHEA:14053]
  Location: Cytoplasm
Member: 3-deoxy-manno-octulosonate cytidylyltransferase, gene kdsB (mlr5497), UniProt Q98BN3, EC 2.7.7.38
  3-deoxy-alpha-D-manno-oct-2-ulosonate + CTP = CMP-3-deoxy-beta-D-manno-octulosonate + diphosphate [RHEA:23448]
  Location: Cytoplasm
  Function: Activates KDO (a required 8-carbon sugar) for incorporation into bacterial lipopolysaccharide in Gram-negative bacteria.
  Evidence for the pathway: by sequence model
